Current understanding of the interplays between host hormones and plant viral infections
Current understanding of the interplays between host hormones and plant viral infections. Shanshan Zhao, et al. PLoS Pathog. 2021 Feb;17(2):e1009242. PMC7906326, F3

(A) The role of JA in plant–virus interactions. Geminivirus C2 binds to CSN5 and affects the activity of SCFs, thus suppressing the JA response to viral infection []; RRSV and SRBSDV infection induces miR319, which reduces the function of TCP21 and consequently suppressing JA-mediated defense to facilitate virus infection and symptom development []; The RSV CP increases the JA level, resulting in the degradation of JAZ proteins and the release of JAMYB. JAMYB binds to and activates the AGO18 promoter, enhancing host antiviral defense by sequestering miR168 and miR528 and releasing AGO1 and ROS []. RSV infection also inhibits the BR signaling pathway and increases the accumulation of OsGSK2, which interacts with and phosphorylates OsMYC2 for degradation and therefore reduces JA-mediated RSV resistance []. (B) The role of auxin in plant–virus interactions. The TMV 126 kDa protein interacts with IAA26 and disrupts its localization, thus regulating auxin response during disease development []; The RDV P2 protein disrupts auxin signaling by interacting with OsIAA10, thus causing infected plants to display typical viral symptoms []; RSV P2 and RBSDV SP8 target OsARF17 and disrupt its dimerization and DNA binding activity, thus manipulating auxin signaling to facilitate infection []. AGO18, ARGONAUTE 18; BR, brassinosteroid; JA, jasmonic acid; JAMYB, JA-induced MYB; JAZ, JA ZIM domain; RBSDV, rice black streaked dwarf virus; RDV, rice dwarf virus; ROS, reactive oxygen species; RRSV, rice ragged stunt virus; RSV, rice stripe virus; SCF, Skp–Cullin–F-box; SRBSDV, southern rice black-streaked dwarf virus; TCP, TEOSINTE BRANCHED/CYCLOIDEA/PCF; TIRI, transport inhibitor response protein 1; TMV, tobacco mosaic virus.

Text mining of the figure suggests these Homo sapiens genes: CP, AGO1, SP8
